Pathway figure: Schematic diagram depicting the proposed mechanism for HPV 16/18 E6-induced CC progression from the perspective of “EV-shuttled Wnt7b acts on Beta-catenin signaling”
Paper: Extracellular vesicular Wnt7b mediates HPV E6-induced cervical cancer angiogenesis by activating the β-catenin signaling pathway. Jun-Jun Qiu, et al. J Exp Clin Cancer Res. 2020;39:260. PMC7687741, F8
Candidate Homo sapiens genes, from OCR of the figure and alias matching: SMIM1, CTNNB1, WNT7B

Caption: Schematic diagram depicting the proposed mechanism for HPV 16/18 E6-induced CC progression from the perspective of “EV-shuttled Wnt7b acts on β-catenin signaling”. In the TME, HPV 16/18 E6 upregulated Wnt7b expression in both HPV 16/18-positive CC cells and their EVs. These Wnt7b mRNA-enriched EVs could be transferred to and internalized by recipient HUVECs and then modulate HUVECs toward more proliferative and proangiogenic behaviors by acting on β-catenin signaling, eventually facilitating CC progression
